enabled by rrm2b Drer
Organism: Danio rerio
Type: Gene Ontology causal activity model

Activities:
1. activity of rrm2b [PMID 32931159]
   is causally upstream of or within mitochondrion organization [PMID 32931159]
Other statements:
- mitochondrion organization
- molecular_function
- rrm2b

Gene products: rrm2b